A compound

Properties
  Formula: C9H13NO3
  Exact mass: 183.0895
  Mol weight: 183.20

Reactions
  (S)-4-(1-Methylpyrrolidin-2-yl)-3-oxobutanoate + [Reduced NADPH---hemoprotein reductase] + Oxygen <=> this compound + [Oxidized NADPH---hemoprotein reductase] + 2 H2O (R13495, EC 1.14.14.194)
  S-Adenosyl-L-methionine + this compound <=> S-Adenosyl-L-homocysteine + Ecgonone methyl ester (R13502, EC 2.1.1.403)
  this compound <=> Tropinone + CO2 (R13543)
  4-(1-Methyl-2-pyrrolidinyl)-3-oxobutanoate + [Reduced NADPH---hemoprotein reductase] + Oxygen <=> this compound + [Oxidized NADPH---hemoprotein reductase] + 2 H2O (R13546, EC 1.14.14.194)

Pathways
  Tropane, piperidine and pyridine alkaloid biosynthesis (map00960)
  Metabolic pathways (map01100)
  Biosynthesis of secondary metabolites (map01110)

Name of this compound: Ecgonone
KEGG compound C23036
Also called: (1R,2R,5S)-8-Methyl-3-oxo-8-azabicyclo[3.2.1]octane-2-carboxylate

Cross-references
  PubChem: 513131687
